Reaction: 3-hydroxy-(5Z)-dodecenoyl-CoA + NAD(+) = 3 oxo 5Z tetradecenyl CoA + NADH
Not balanced or not checked.

The same reaction in each source database:
- BiGG: H+ + Nicotinamide adenine dinucleotide - reduced + 3 oxo  5Z  tetradecenyl CoA = Nicotinamide adenine dinucleotide + 3-hydroxy-(5Z)-dodecenoyl-CoA

Names: 3 hydroxyacyl CoA dehydrogenase 3 oxo 5Z tetradecenyl CoA

Source identifiers: BiGG HACD26i
MetaNetX MNXR158020
